peloruside A biosynthetic gene cluster from sponge metagenome (MIBiG BGC0002056)

Organism: sponge metagenome (NCBI taxon 1163772)
Biosynthetic class: NRPS, Type I; PKS, Trans-AT type I
Locus: JAAHTH010000242.1
Annotation: completeness partial, quality questionable.

Compounds
- peloruside A: C27H48O11, 548.3197 Da; SMILES CC[C@H](CO)/C=C(/C)\[C@H]1C[C@@H](C[C@H](C([C@]2([C@H]([C@H](C[C@H](O2)C[C@@H]([C@H](C(=O)O1)O)OC)OC)O)O)(C)C)O)OC; bioactivity: cytotoxic; structure evidence: NMR; database ids pubchem:6918506

Assembly line
Module 1 on pelC (PKS trans at): ketosynthase - ketoreductase (stereochemistry B) - methyltransferase - ACP
Module 2 on pelC (PKS trans at): ketosynthase - thioesterase - ACP
Module 3 on pelC (PKS trans at): ketosynthase - ACP
Module 5 on pelC (PKS trans at): ketosynthase - ketoreductase - ACP
Module 6 on pelC (PKS trans at): ketosynthase - ketoreductase (stereochemistry B) - ACP
Module 7 on pelC (PKS trans at): ketosynthase - methyltransferase
Module 8 on pelB (PKS trans at): ketosynthase - ketoreductase - methyltransferase - ACP
Module 9 on pelB (PKS trans at): ketosynthase - ACP
Module 10 on pelB (PKS trans at): ketosynthase - ketoreductase - ACP
Module 11 on pelB (PKS trans at): ketosynthase - methyltransferase - ACP
Module 12 on pelB (PKS trans at): ketosynthase - ketoreductase (stereochemistry B) - ACP
Module 13 on pelB (PKS trans at): ketosynthase - ketoreductase (stereochemistry B) - ACP
Module 14 on pelB (PKS trans at): ketosynthase - thioesterase

Genes, in cluster order
- pelE: hydroxylase. role: tailoring; domains PhyH
- pelD: polyketide synthase. role: scaffold biosynthesis; domain order ACP - PKS_KS(Trans-AT-KS) - Trans-AT_docking - PKS_KR - cMT - PKS_PP - PKS_KS(Trans-AT-KS) - Trans-AT_docking - ACP - PKS_KS(Trans-AT-KS) - Trans-AT_docking - PKS_KR - PP-binding - PKS_KS(Trans-AT-KS) - Trans-AT_docking - oMT - ACP - PKS_KS(Trans-AT-KS) - Trans-AT_docking - PKS_KR - PKS_PP - PKS_KS(Trans-AT-KS) - Trans-AT_docking - PKS_KR - PP-binding - PKS_KS(Trans-AT-KS) - Trans-AT_docking - Thioesterase
- pelC: polyketide synthase. role: scaffold biosynthesis; domain order PKS_KS(Hybrid-KS) - Trans-AT_docking - PKS_KR - cMT - ACP - PKS_KS(Trans-AT-KS) - Trans-AT_docking - PKS_PP - Thioesterase - PKS_KS(Trans-AT-KS) - Trans-AT_docking - PP-binding - Condensation_LCL - PKS_PP - PKS_KS(Trans-AT-KS) - Trans-AT_docking - PKS_DH2 - PKS_KR - PKS_PP - PKS_KS(Trans-AT-KS) - Trans-AT_docking - PKS_KR - PP-binding - PKS_KS(Trans-AT-KS) - Trans-AT_docking - oMT
- pelB: acyl-CoA/ACP ligase. role: activation / processing; domain order AMP-binding
- pelA: acyl carrier protein. role: activation / processing; domain order PP-binding

References: doi:10.1073/pnas.1919245117